Gene cluster studied by experiment.
Organism: uncultured bacterium
Genome: HE717008.1, 1-14712 
Loci: CCG34774.1-CCG34784.1
Evidence: enzyme activity assay, qPCR, carbohydrate binding assay
PMID: 31915220

Genes in order:

CCG34773.1, 1-107 (+): putative partial protein
CCG34774.1, 569-1423 (+): signal transduction protein, PfkB
CCG34775.1, 1566-2996 (-): CAZyme, GH32
CCG34776.1, 3042-4973 (-): transporter, TC 4.A.1.2.12
CCG34777.1, 5176-6225 (-): transcription factor, LacI,DBD-SUPERFAMILY + 0036955
CCG34778.1, 6370-8076 (-): transporter, TC 3.A.1.135.5
CCG34779.1, 8076-9956 (-): transporter, TC 3.A.1.135.5
CCG34780.1, 10113-10955 (+): transcription factor, HTH_1,DBD-SUPERFAMILY + 0040266
CCG34781.1, 11357-11944 (-): hypothetical protein DORLON_02268
CCG34782.1, 11946-12173 (-): transcription factor, HTH_3,DBD-SUPERFAMILY + 0043143
CCG34783.1, 12456-13859 (-): transporter, TC 2.A.40.2.1
CCG34784.1, 14002-14712 (-): signal transduction protein, HTH_7,HTH_7

The entry described above is fructan degradation locus of uncultured bacterium (PUL0024).